Methionine Metabolism in Escherichia coli 'BL21-Gold(DE3)pLysS AG'
Subsystem of iECBD_1354, a genome-scale metabolic model of Escherichia coli 'BL21-Gold(DE3)pLysS AG'. It holds 14 reactions and 13 genes.

1. S-adenosylhomocysteine nucleosidase (AHCYSNS), EC 3.2.2.9
   S-Adenosyl-L-homocysteine + H2O → Adenine + S-Ribosyl-L-homocysteine  (cytosol)
   Genes: ECBD_3459

2. S-ribosylhomocysteine cleavage enzyme (RHCCE), EC 4.4.1.21
   S-Ribosyl-L-homocysteine → 4,5-dihydroxy-2,3-pentanedione + L-Homocysteine  (cytosol)
   Genes: ECBD_1033

3. 4,5-dihydroxy-2,3-pentanedione cyclization (spontaneous) (DHPTDCs2)
   4,5-dihydroxy-2,3-pentanedione → (2R,4S)-2-methyl-2,4-dihydroxydihydrofuran-3-one  (cytosol)
   Genes: none (spontaneous)

4. (2R,4S)-2-methyl-2,3,3,4-tetrahydroxytetrahydrofuran synthesis (spontaneous) (MTHTHFSs)
   H2O + (2R,4S)-2-methyl-2,4-dihydroxydihydrofuran-3-one → (2R,4S)-2-methyl-2,3,3,4-tetrahydroxytetrahydrofuran  (cytosol)
   Genes: none (spontaneous)

5. 4,5-dihydroxy-2,3-pentanedione cyclization (spontaneous) (DHPTDCs)
   4,5-dihydroxy-2,3-pentanedione → H2O + 4-hydroxy-5-methyl-3(2H)-furanone  (cytosol)
   Genes: none (spontaneous)

6. Methionine synthase (METS), EC 2.1.1.13
   5-Methyltetrahydrofolate + L-Homocysteine → H+ + L-Methionine + 5,6,7,8-Tetrahydrofolate  (cytosol)
   Genes: ECBD_4018 or ECBD_4209

7. Methionine adenosyltransferase (METAT), EC 2.5.1.6
   ATP + H2O + L-Methionine → S-Adenosyl-L-methionine + Phosphate + Diphosphate  (cytosol)
   Genes: ECBD_0798

8. Methionine oxidation (spontaneous) (METOX1s)
   Hydrogen peroxide + L-Methionine → H2O + L-Methionine Sulfoxide  (cytosol)
   Genes: none (spontaneous)

9. L-methionine-S-oxide reductase (METSOXR1), EC 1.8.4.14, 1.8.4.13
   L-Methionine Sulfoxide + Reduced thioredoxin → H2O + L-Methionine + Oxidized thioredoxin  (cytosol)
   Genes: (ECBD_3811 and ECBD_1098) or (ECBD_3811 and ECBD_4259)

10. Methionine oxidation 2 (spontaneous) (METOX2s)
   Hydrogen peroxide + L-Methionine → H2O + L-methionine-R-sulfoxide  (cytosol)
   Genes: none (spontaneous)

11. L-methionine-R-sulfoxide reductase (METSOXR2), EC 1.8.4.14
   L-methionine-R-sulfoxide + Reduced thioredoxin → H2O + L-Methionine + Oxidized thioredoxin  (cytosol)
   Genes: (ECBD_1866 and ECBD_1098) or (ECBD_1866 and ECBD_4259)

12. Homoserine O-succinyltransferase (HSST), EC 2.3.1.46
   L-Homoserine + Succinyl-CoA → CoA + O-Succinyl-L-homoserine  (cytosol)
   Genes: ECBD_4024

13. O-succinylhomoserine lyase (L-cysteine) (SHSL1), EC 2.5.1.48
   L-Cysteine + O-Succinyl-L-homoserine → L-Cystathionine + H+ + Succinate  (cytosol)
   Genes: ECBD_4084

14. Cystathionine b-lyase (CYSTL), EC 4.4.1.8
   L-Cystathionine + H2O → L-Homocysteine + Ammonium + Pyruvate  (cytosol)
   Genes: ECBD_2023 or ECBD_0732